Organism: Homo sapiens

Regulation collected from pathway and interaction resources:
1. AR (Androgen receptor) regulates transcription of [this gene product] [HTRIdb; PMID 20610535]
2. FOXP3 (Forkhead box protein P3) regulates transcription of [this gene product] [HTRIdb; PMID 20554955]
3. Binding partners, no direction known: LPXN [HINT, IntAct; PMID 33961781, 25416956]

Intercellular roles and location: intracellular, intracellular intercellular related, plasma membrane, transmembrane

Target: PLEKHH2
Identifier: Q8IVE3
Protein name: Pleckstrin homology domain-containing family H member 2